Possible Homo sapiens genes, matched automatically to the figure's text: RBM15, METTL14, ZC3H13, ELF3, VIRMA, WTAP, YTHDF1, YTHDF3, YTHDC1, FTO, HNRNPC, HNRNPA2B1, YTHDF2

Caption: Schematic representation of the m6A pathway and effectors on mRNA. The MACOM complex composed of m6A writers (METTL3, METTL14, WTAP, VIRMA, ZC3H13, and RBM15) deposits m6A on target RNAs. M6A erasers (FTO and ALKBH5) remove the m6A mark. M6A nuclear readers (hnRNPC, hnRNPA2B1, and YTHDC1) facilitate alternative splicing or polyadenylation following recognition of m6A-tagged RNA. M6A-tagged RNA can be exported to the cytoplasm and bound by cytoplasmic readers (eIf3, ELAVL1, YTHDF1,2,3) to modulate stability, translational efficiency or the degradation of RNA. Blue, m6A writers; Orange, m6A erasers; Green, m6A readers.
Paper: Regulatory Mechanisms of the RNA Modification m6A and Significance in Brain Function in Health and Disease. Justine Mathoux, et al. Front Cell Neurosci. 2021;15:671932. PMC8170084, F1
Pathway figure: Regulatory Mechanisms of the RNA Modification m6A and Significance in Brain Function in Health and Disease
